Lum (MGI:MGI:109347)
GO-CAM causal activity model. Organism: Mus musculus.

Annotated activities:
- Lum acts causally upstream of or within positive regulation of transcription by RNA polymerase II (input Kera) [direct assay: PMID 15849191]
Other statements:
- Lum (located in extracellular matrix) [direct assay: PMID 12128073]